Organism: Shewanella frigidimarina (strain NCIMB 400)

Member: Thymidylate synthase, gene thyA (Sfri_2942), UniProt Q07YY3, EC 2.1.1.45
  dUMP + (6R)-5,10-methylene-5,6,7,8-tetrahydrofolate = 7,8-dihydrofolate + dTMP [RHEA:12104]
  Location: Cytoplasm
  Evidence for the pathway: by sequence model

Pathway: dTTP biosynthesis (pyrimidine metabolism) in Shewanella frigidimarina (strain NCIMB 400).
